dynorphin A-(1-11)-NH2, Nalpha-benzylTyr(1)-cyclo(Asp(5)-Dap(8))-
Mus musculus, Comparative Toxicogenomics Database, MeSH C502814

Dynorphin A-(1-11)-NH2, Nalpha-benzylTyr(1)-cyclo(Asp(5)-Dap(8))- results in decreased activity of protein:
- Oprk1 (PMID 19841255)
